EC 1.2.1.3: aldehyde dehydrogenase (NAD+) (BRENDA) (part 3 of 9)

Greenfield, N.J.; Pietruszko, R. Two aldehyde dehydrogenases from human liver. Isolation via affinity chromatography and characterization of the isozymes (1977), Biochim. Biophys. Acta, 483, 35-45.
Organisms: Homo sapiens
Substrates and products: acetaldehyde + NAD+ + H2O -> acetate + NADH + H+; propanal + NAD+ + H2O -> propionate + NADH
Cofactors: NAD+
Inhibitors (-): Disulfiram
Ki: 0.0002 mM for Disulfiram (isoenzyme 1)
KM: 0.0001 mM for acetaldehyde (isoenzyme 1); 0.0007 mM for propanal (isoenzyme 2, pH 7.0); 0.0012 mM for propanal (isoenzyme 2, pH 9.5); 0.0024 mM for acetaldehyde (isoenzyme 2, pH 9.5); 0.003 mM for acetaldehyde (isoenzyme 2, pH 7.0); 0.008 mM for NAD+ (isoenzyme 1, pH 9.5); 0.011 mM for propanal (isoenzyme 2, pH 9.5); 0.04 mM for NAD+ (isoenzyme 1, pH 7.0); 0.07 mM for NAD+ (isoenzyme 2, pH 7.0 and pH 9.5); 0.12 mM for acetaldehyde (isoenzyme 1, pH 9.5); 1 mM for propanal (isoenzyme 1, pH 7.0); 2.5 mM for acetaldehyde (isoenzyme 1, pH 7.0)
Specific activity: 0.58 µmol/min/mg (isoenzyme 1); 1.01 µmol/min/mg (isoenzyme E2)
Source tissue: liver
Subunits: tetramer (4 * 54800, isoenzyme 1, SDS-PAGE); tetramer (4 * 54200, isoenzyme 2, SDS-PAGE)
Molecular weight: 54200 Da (4 * 54200, isoenzyme 2, SDS-PAGE); 54800 Da (4 * 54800, isoenzyme 1, SDS-PAGE); 225000 Da (enzyme 2, non-denaturing PAGE); 245000 Da (enzyme 1, non-denaturing PAGE)
pH optimum: 8.6 (isoenzyme 1); 9 (above, isoenzyme 2)
pH range: 7-9 (pH 7.0: about 66% of maximal activity, pH 9.0: about 85% of maximal activity, isoenzyme 1); 8-9.5 (pH 8.0: about 35% of maximal activity, above pH 9.0: optimum, isoenzyme 2)
Stability: freezing and thawing causes loss of activity

Sidhu, R.S.; Blair, A.H. Human liver aldehyde dehydrogenase. Kinetics of aldehyde oxidation (1975), J. Biol. Chem., 250, 7899-7904.
Organisms: Homo sapiens
Reaction and mechanism: an aldehyde + NAD+ + H2O = a carboxylate + NADH + H+ (sequential addition of both substrates prior to release of products)
Substrates and products: glyceraldehyde + NAD+ + H2O -> glycerate + NADH
Cofactors: NAD+
Inhibitors (-): adenine; adenosine; Chloral hydrate; glyceraldehyde (substrate inhibition); N'-methylnicotinamide; NADH (product inhibition); thio-NAD+
Source tissue: liver

Takeuchi, A.; Uritani, I. Partial purification and characterization of aldehyde dehydrogenase from sweet potato roots (1981), Agric. Biol. Chem., 45, 1753-1759.
Organisms: Ipomoea batatas
Substrates and products: acetaldehyde + NAD+ + H2O -> acetate + NADH + H+; benzaldehyde + NAD+ + H2O -> benzoate + NADH + H+; citral + NAD+ + H2O -> (2E)-3,7-dimethylocta-2,6-dienoic acid + NADH; decanal + NAD+ + H2O -> decanoate + NADH (n-decylaldehyde); hexanal + NAD+ + H2O -> hexanoate + NADH + H+ (n-hexanal)
Cofactors: NAD+
Activators (+): Disulfiram (0.1 mM, slight activation); dithiothreitol (10 mM, enhances activity)
Inhibitors (-): Cu2+ (0.1 mM, CuCl2); iodoacetamide (0.1 mM); KCl (200 mM, 55% inhibition); NEM (0.1 mM); p-hydroxymercuribenzoate
KM: 0.007 mM for acetaldehyde
Specific activity: 0.135 µmol/min/mg
Source tissue: root
pH optimum: 8 (potassium phosphate buffer); 8.8 (Tris-HCl buffer)
Purification: partial

Leicht, W.; Heinz, F.; Freimueller, B. Purification and characterization of aldehyde dehydrogenase from bovine liver (1978), Eur. J. Biochem., 83, 189-196.
Organisms: Bos taurus
Substrates and products: acetaldehyde + NAD+ + H2O -> acetate + NADH + H+; glyceraldehyde + NAD+ + H2O -> glycerate + NADH
Cofactors: NAD+
KM: 0.047 mM for NAD+; 0.13 mM for acetaldehyde; 0.17 mM for glyceraldehyde (D-glyceraldehyde, L-glyceraldehyde, DL-glyceraldehyde)
Specific activity: 1.14 µmol/min/mg
Source tissue: liver
Subunits: tetramer (4 * 55000, SDS-PAGE)
Molecular weight: 55000 Da (4 * 55000, SDS-PAGE); 220000 Da (equilibrium sedimentation)

Bostian, K.A.; Betts, G.F. Rapid purification and properties of potassium-activated aldehyde dehydrogenase from Saccharomyces cerevisiae (1978), Biochem. J., 173, 773-786.
Organisms: Saccharomyces cerevisiae
Substrates and products: acetaldehyde + NAD+ + H2O -> acetate + NADH + H+
Cofactors: NAD+
Metals and ions: K+ (K+-activated enzyme)
Specific activity: 34 µmol/min/mg
Purification: rapid purification, K+-activated enzyme

Guerrillot, L.; Vandecasteele, J.P. Purification and characterization of two aldehyde dehydrogenases from Pseudomonas aeruginosa (1977), Eur. J. Biochem., 81, 185-192.
Organisms: Pseudomonas aeruginosa
Natural substrates and products: constitutive enzyme
Substrates and products: acetaldehyde + NAD+ + H2O -> acetate + NADH + H+; butanal + NAD+ + H2O -> butyrate + NADH + H+; decanal + NAD+ + H2O -> decanoate + NADH; hexanal + NAD+ + H2O -> hexanoate + NADH + H+; octanal + NAD+ + H2O -> octanoate + NADH; propanal + NAD+ + H2O -> propionate + NADH
Cofactors: NAD+
Metals and ions: K+ (slight activation); K+ (activation seems to be due to increase of ionic strength)
Activators (+): NH4+ (slight activation); NH4+ (activation seems to be due to increase of ionic strength)
Inhibitors (-): Iodosobenzoate (0.1 mM, 3 min, complete inhibition); p-hydroxymercuribenzoate (0.1 mM, 3 min, complete inhibition)
KM: influence of pH-value and buffer on Km-value for hexanal; 0.0095 mM for hexanal; 0.045 mM for Butanal; 0.064 mM for propanal; 0.165 mM for acetaldehyde
Molecular weight: 225000 Da (gel filtration)
pH stability: 7.4 (30°C, stable); 8.6 (30°C, rapid inactivation, NAD+ protects)
Storage: -8°C, 16% glycerol, 1 mM dithiothreitol, 25% loss of activity after 6 months; 4°C, 60% loss of activity after 44 h in absence of glycerol, 10% loss of activity in presence of 16% glycerol

Lindahl, R.; Evces, S. Rat liver aldehyde dehydrogenase. I. Isolation and characterization of four high Km normal liver isozymes (1984), J. Biol. Chem., 259, 11986-11990.
Organisms: Rattus norvegicus
Substrates and products: acetaldehyde + NAD+ + H2O -> acetate + NADH + H+; benzaldehyde + NAD+ + H2O -> benzoate + NADH + H+; benzaldehyde + NADP+ -> benzoate + NADPH; p-nitrophenyl acetate + H2O -> p-nitrophenol + acetate (esterase activity of the various isoenzymes is less than 7% of the activity with propanal and NAD+); phenylacetaldehyde + NAD+ + H2O -> phenylacetate + NADH + H+; propanal + NAD+ + H2O -> propionate + NADH + H+
Cofactors: NAD+ (all isoenzymes prefer NAD+ over NADP+); NADP+ (all isoenzymes prefer NAD+ over NADP+)
Metals and ions: Mg2+ (0.5 mM, slight activation)
Inhibitors (-): Chloral hydrate (inhibition of isoenzyme I and II from mitochondria and isoenzyme II from microsomes, no inhibition of isoenzyme I from microsomes); Disulfiram (inhibits activity of mitochondrial isoenzyme I with NAD+ and activity of isoenzyme I and II from microsomes and mitochondria with NADP+); NAD+ (0.1 mM, significant inhibition of esterase activity); p-hydroxymercuribenzoate (0.05 mM, potent inhibition of isoenzyme I from microsomes and mitochondria, isoenzyme II from microsomes and mitochondria is less sensitive)
KM: 0.022 mM for NAD+ (reaction with propanal, enzyme II from mitochondria); 0.036 mM for NAD+ (reaction with propanal, enzyme I from mitochondria); 0.095 mM for NAD+ (reaction with propanal, enzyme II from microsomes); 0.097 mM for NAD+ (reaction with propanal, enzyme I from microsomes); 0.15 mM for propanal (enzyme I and II from mitochondria); 0.27 mM for NADP+ (reaction with benzaldehyde, enzyme II from microsomes); 0.44 mM for NADP+ (reaction with benzaldehyde, enzyme II from mitochondria); 0.44 mM for NADP+ (reaction with benzaldehyde, enzyme I from microsomes); 0.91 mM for NADP+ (reaction with benzaldehyde, enzyme I from mitochondria); 1.6 mM for benzaldehyde (enzyme I from mitochondria); 1.7 mM for propanal (enzyme II from microsome); 2.4 mM for acetaldehyde (enzyme I from microsome); 3 mM for benzaldehyde (enzyme II from microsomes); 5.9 mM for benzaldehyde (enzyme I from microsomes); 50 mM for benzaldehyde (enzyme II from mitochondria)
Localisation: microsome (isoenzyme I and II); mitochondrion (isoenzyme I and II)
Source tissue: liver
Subunits: dimer (2 * 54000, SDS-PAGE)
Molecular weight: 54000 Da (2 * 54000, SDS-PAGE); 170000 Da (mitochondrial isoenzyme I, gel filtration); 250000 Da (mitochondrial isoenzyme II, microsomal isoenzyme I and II, gel filtration)
pH optimum: 8.8 (microsomal isoenzyme I and II and mitochondrial isoenzymes with NADP+)
Thermal stability: 55 °C (5 min, microsomal isoenzymes and mitochondrial isoenzyme I, more than 90% loss of activity. Mitochondrial isoenzyme II retains 20% of its original activity)
Storage: -20°C, all isoenzymes are stable for up to 1 month

Lee, K.H.; Kim, H.S.; Jeong, H.S.; Lee, Y.S. Chaperonin GroESL mediates the protein folding of human liver mitochondrial aldehyde dehydrogenase in Escherichia coli (2002), Biochem. Biophys. Res. Commun., 298, 216-224.
Organisms: Homo sapiens
Substrates and products: acetaldehyde + NAD+ + H2O -> acetate + NADH + H+
Cofactors: NAD+
KM: 0.00065 mM for acetaldehyde (pH 8.0, 25°C, wild-type enzyme); 0.00879 mM for acetaldehyde (pH 8.0, 25°C, heteromeric enzyme obtained by coexpression of ALDH2 and ALDH2(2) in Escherichia coli); 0.02573 mM for acetaldehyde (pH 8.0, 25°C, mutant enzyme ALDH2(2))
Localisation: mitochondrion
Source tissue: liver
Cloning: expression in Escherichia coli. Chaperonin GroESL mediates the protein folding of human liver mitochondrial aldehyde dehydrogenase in Escherichia coli
Names used: ALDH2; ALDH2(2) (mutant enzyme)

Quash, G.; Fournet, G.; Chantepie, J.; Gore, J.; Ardiet, C.; Ardail, D.; Michal, Y.; Reichert, U. Novel competitive irreversible inhibitors of aldehyde dehydrogenase (ALDH1): restoration of chemosensitivity of L1210 cells overexpressing ALDH1 and induction of apoptosis in BAF(3) cells overexpressing bcl(2) (2002), Biochem. Pharmacol., 64, 1279-1292.
Organisms: Saccharomyces cerevisiae
Substrates and products: propanal + NAD+ + H2O -> propanoate + NADH + H+
Cofactors: NAD+
Inhibitors (-): 4-amino-4-methyl-pent-2-ynthioic acid S-methylester (i.e. ampal thiolester, inhibits ALDH1 activity in ALDH1-transfected L1210T cells resistant to hydroperoxycyclophosphamide); 4-dimethylamino-4-methyl-pent-2-ynthioic acid S-methylester (competitive, 0.4 mM, 30 min, 80% inhibition); 4-methyl-4-morpholin-4-yl-pent-2-ynthioic acid S-methylester (0.6 mM, 60 min, 15% inhibition); 4-tetramethylammonium-4-methyl-pent-2-ynthioic acid S-methylester (0.6 mM, 60 min, 15% inhibition)
Ki: 0.28 mM for dimethyl ampal thiolester (pH 8.5, 37°C)
Names used: ALDH1

Rodriguez-Zavala, J.S.; Weiner, H. Structural aspects of aldehyde dehydrogenase that influence dimer-tetramer formation (2002), Biochemistry, 41, 8229-8237.
Organisms: Homo sapiens
Substrates and products: propionaldehyde + NAD+ + H2O -> propionate + NADH
Cofactors: NAD+
KM: 0.0017 mM for NAD+ (pH 7.5, 25°C, mutant enzyme S82A); 0.0028 mM for propionaldehyde (pH 7.5, 25°C, mutant enzyme D80G); 0.0035 mM for NAD+ (pH 7.5, 25°C, mutant enzyme D80G); 0.004 mM for NAD+ (pH 7.5, 25°C, mutant enzyme R84Q); 0.0044 mM for propionaldehyde (pH 7.5, 25°C, mutant enzyme S82A); 0.008 mM for NAD+ (pH 7.5, 25°C, mutant enzyme ALDH1-5AA); 0.008 mM for propionaldehyde (pH 7.5, 25°C, mutant enzyme ALDH1-5AA); 0.011 mM for NAD+ (pH 7.5, 25°C, wild-type enzyme); 0.012 mM for propionaldehyde (pH 7.5, 25°C, wild-type enzyme); 0.022 mM for NAD+ (pH 7.5, 25°C, mutant enzyme ALDH1-H3tail); 0.031 mM for propionaldehyde (pH 7.5, 25°C, mutant enzyme ALDH1-H3tail); 0.07 mM for propionaldehyde (pH 7.5, 25°C, mutant enzyme R84Q)
Variants: ALDH-H3tail (aldehyde dehydrogenase class 1 with the addition of the C-terminal tail of class 3, KM-value for propionaldehyde is 2.6fold higher than the KM-value of the wild-type enzyme, KM-value for NAD+ is 2fold higher than the KM-value of the wild-type enzyme); ALDH1-5AA (aldehyde dehydrogenase class 1 with the addition of five amino acids at the C-terminus, KM-value for propionaldehyde is 67% of the KM-value of the wild-type enzyme, KM-value for NAD+ is 73% of the KM-value of the wild-type enzyme); D80G (KM-value for propionaldehyde is 24% of the KM-value of the wild-type enzyme, KM-value for NAD+ is 32% of the KM-value of the wild-type enzyme); D80G/S82A (the maximal velocity of the mutant enzyme is 7.5% of the activity of the wild-type enzyme); R84Q (KM-value for propionaldehyde is 5.8fold higher than the Km-value of the wild-type enzyme, KM-value for NAD+ is 36% of the KM-value of the wild-type enzyme); S82A (KM-value for propionaldehyde is 36% of the KM-value of the wild-type enzyme, KM-value for NAD+ is 15% of the KM-value of the wild-type enzyme)
Stability: half-life of wild-type enzyme and mutant enzyme R84Q in 7 M urea is 10 min, the half-life of the double-mutant enzyme S82A is less than 2 min. At 2 M urea all of the proteins are present as a mixture of native and altered state
Names used: aldehyde dehydrogenase class 1; ALDH1

Fong, W.P.; Cheng, C.H.K.; Tang, W.K. Purification and characterization of two distinct aldehyde oxidizing enzymes from the liver of black seabream (2003), Chem. -Biol. Interact., 143-144, 159-167.
Organisms: Acanthopagrus schlegelii
Substrates and products: acetaldehyde + NAD+ + H2O -> acetate + NADH + H+; no activity with benzaldehyde; octanal + NAD+ + H2O -> octanoate + NADH; propanal + NAD+ + H2O -> propanoate + NADH + H+
KM: 0.007 mM for propanal (pH 9.5); 0.007 mM for octanal (pH 9.5); 0.009 mM for acetaldehyde (pH 9.5); 0.4 mM for NAD+ (pH 9.5, reaction with acetaldehyde)
Specific activity: 8.5 µmol/min/mg
Source tissue: liver
Subunits: x * 56000, SDS-PAGE
Molecular weight: 56000 Da (x * 56000, SDS-PAGE)
pH optimum: 8.5-9
pH range: 7.5-10 (pH 7.5: about 40% of maximal activity, pH 10.0: about 60% of maximal activity, reaction with acetaldehyde)
pH stability: 6-8 (10 min, stable in presence of 2 mM NAD+)
Thermal stability: 20 °C (pH 7.5, 10 min, stable in presence of 2 mM NAD+); 30 °C (pH 7.5, 10 min, about 25% loss of activity in presence of 2 mM NAD+); 40 °C (pH 7.5, 10 min, about 75% loss of activity); 50 °C (pH 7.5, 10 min, complete loss of activity)
Names used: ALDH-2

Manzer, R.; Qamar, L.; Estey, T.; Pappa, A.; Petersen, D.R.; Vasiliou, V. Molecular cloning and baculovirus expression of the rabbit corneal aldehyde dehydrogenase (ALDH1A1) cDNA (2003), DNA Cell Biol., 22, 329-338.
Organisms: Homo sapiens, Oryctolagus cuniculus
Natural substrates and products: the enzyme may contribute to corneal cellular defense against oxidative damage by metabolizing toxic aldehydes produced during UV-induced lipid peroxidation [Homo sapiens, Oryctolagus cuniculus]
Substrates and products: 4-hydroxynonenal + NAD+ + H2O -> 4-hydroxynonanoate + NADH [Oryctolagus cuniculus]; 4-hydroxynonenal + NAD+ + H2O -> 4-hydroxynonanoate + NADH + H+ [Homo sapiens]; hexanal + NAD+ + H2O -> hexanoate + NADH + H+ [Homo sapiens, Oryctolagus cuniculus]; malondialdehyde + NAD+ + H2O -> ? + NADH [Homo sapiens, Oryctolagus cuniculus]; propanal + NAD+ + H2O -> propionate + NADH [Oryctolagus cuniculus]
Cofactors: NAD+ [Homo sapiens, Oryctolagus cuniculus]
KM: 0.0021 mM for 4-hydroxynonenal (pH 8.0, 25°C) [Oryctolagus cuniculus]; 0.0035 mM for hexanal (pH 8.0, 25°C) [Oryctolagus cuniculus]; 0.0134 mM for hexanal (pH 8.0, 25°C) [Homo sapiens]; 0.014 mM for malondialdehyde (pH 8.0, 25°C) [Oryctolagus cuniculus]; 0.0179 mM for 4-hydroxynonenal (pH 8.0, 25°C) [Homo sapiens]; 0.0662 mM for propionaldehyde (pH 8.0, 25°C) [Oryctolagus cuniculus]; 0.1144 mM for malondialdehyde (pH 8.0, 25°C) [Homo sapiens]; 0.1372 mM for propionaldehyde (pH 8.0, 25°C) [Homo sapiens]
Specific activity: 0.2341 µmol/min/mg (substrate: propionaldehyde, pH 8.0, 25°C) [Homo sapiens]; 0.5337 µmol/min/mg (substrate: propionaldehyde, pH 8.0, 25°C) [Oryctolagus cuniculus]
Source tissue: corneal epithelium [Homo sapiens, Oryctolagus cuniculus]
Subunits: x * 54000, SDS-PAGE [Homo sapiens, Oryctolagus cuniculus]; x * 54340, calculation from nucleotide sequence [Oryctolagus cuniculus]
Molecular weight: 54000 Da (x * 54000, SDS-PAGE) [Homo sapiens, Oryctolagus cuniculus]; 54340 Da (x * 54340, calculation from nucleotide sequence) [Oryctolagus cuniculus]
Cloning: expression by a baculovirus system [Homo sapiens, Oryctolagus cuniculus]
Names used: ALDH1A1 [Homo sapiens, Oryctolagus cuniculus]

Kuznetsova, E.; Proudfoot, M.; Sanders, S.A.; Reinking, J.; Savchenko, A.; Arrowsmith, C.H.; Edwards, A.M.; Yakunin, A.F. Enzyme genomics: Application of general enzymatic screens to discover new enzymes (2005), FEMS Microbiol. Rev., 29, 263-279.
Organisms: Escherichia coli
Protein: astD (P76217)
Substrates and products: decanal + NAD+ + H2O -> decanaote + NADH; succinic semialdehyde + NAD+ + H2O -> succinate + NADH
Cofactors: NAD+
KM: 0.69 mM for Succinic semialdehyde (+/- 0.22); 91 mM for decanal (+/- 20)
Specific activity: 0.69 µmol/min/mg (+/- 0.02, succinic semialdehyde); 5 µmol/min/mg (+/- 0.5, decanal)
pH optimum: 8.5
Stability: stable
Storage: 4°C, 5% glycerol, 0.5 M NaCl, pH 7.5, no loss in activity after several months

Sladek, N.E. Human aldehyde dehydrogenases: Potential pathological, pharmacological, and toxicological impact (2003), J. Biochem. Mol. Toxicol., 17, 7-23.
Organisms: Homo sapiens
Substrates and products: acetaldehyde + NAD+ + H2O -> acetate + NADH + H+ (preferred substrate); chloroacetaldehyde + NAD+ + H2O -> chloroacetate + NADH + H+
Cofactors: NAD+
Localisation: mitochondrion
Source tissue: brain; heart; kidney (tissue with highest content); lens (tissue with highest content); liver (tissue with highest content); lung; pancreas; prostate gland; skeletal muscle; spleen
Subunits: tetramer (4 * 54400)
Molecular weight: 54400 Da (4 * 54400)
pI: 4.9 (about)
Names used: ALDH 2

diFabio, J.; Ji, Y.; Vasiliou, V.; Thatcher, G.R.; Bennett, B.M. Role of mitochondrial aldehyde dehydrogenase in nitrate tolerance (2003), Mol. Pharmacol., 64, 1109-1116.
Organisms: Rattus norvegicus
Natural substrates and products: the majority of the vascular ALDH2 is present in the cytoplasm, suggesting that mitochondrial biotransformation of glyceryl trinitrate by ALDH2 plays a minor role in the overall vascular biotransformation
Substrates and products: propanal + NAD+ + H2O -> propionate + NADH
Localisation: mitochondrion
Source tissue: liver
Application: medicine (glyceryl trinitrate is used in the treatment of angina pectoris and cardiac failure, but the rapid onset of glyceryl trinitrate tolerance limits its clinical utility.The majority of the vascular ALDH2 is present in the cytoplasm, suggesting that mitochondrial biotransformation of glyceryl trinitrate by ALDH2 plays a minor role in the overall vascular biotransformation)
Names used: ALDH2

Peng, X.; Shindo, K.; Kanoh, K.; Inomata, Y.; Choi, S.K.; Misawa, N. Characterization of Sphingomonas aldehyde dehydrogenase catalyzing the conversion of various aromatic aldehydes to their carboxylic acids (2005), Appl. Microbiol. Biotechnol., 69, 141-150.
Organisms: Sphingomonas sp., Sphingomonas sp. 14DN-61
Protein: phnN (Q402C7) (strain 14DN61) [Sphingomonas sp., Sphingomonas sp. 14DN-61]
Substrates and products: 1-naphthaldehyde + NAD+ + H2O -> 1-naphthoic acid + NADH (46.9% activity compared to p-tolualdehyde) [Sphingomonas sp.]; 2-naphthaldehyde + NAD+ + H2O -> 2-naphthoic acid + NADH (48.8% activity compared to p-tolualdehyde) [Sphingomonas sp.]; benzaldehyde + NAD+ + H2O -> benzoate + NADH + H+ (73.9% activity compared to p-tolualdehyde) [Sphingomonas sp., Sphingomonas sp. 14DN-61]; cinnamaldehyde + NAD+ + H2O -> cinnamate + NADH + H+ (15.5% activity compared to p-tolualdehyde) [Sphingomonas sp., Sphingomonas sp. 14DN-61]; m-chlorobenzaldehyde + NAD+ + H2O -> m-chlorobenzoic acid + NADH + H+ (44.7% activity compared to p-tolualdehyde) [Sphingomonas sp.]; m-fluorobenzaldehyde + NAD+ + H2O -> m-fluorobenzoic acid + NADH + H+ (52.6% activity compared to p-tolualdehyde) [Sphingomonas sp., Sphingomonas sp. 14DN-61]; m-hydroxybenzaldehyde + NAD+ + H2O -> m-hydroxybenzoic acid + NADH + H+ (23.6% activity compared to p-tolualdehyde) [Sphingomonas sp.]; m-methoxybenzaldehyde + NAD+ + H2O -> m-methoxybenzoic acid + NADH + H+ (88.5% activity compared to p-tolualdehyde) [Sphingomonas sp.]; m-nitrobenzaldehyde + NAD+ + H2O -> m-nitrobenzoic acid + NADH (46.8% activity compared to p-tolualdehyde) [Sphingomonas sp.]; m-tolualdehyde + NAD+ + H2O -> m-methylbenzoic acid + NADH (70.8% activity compared to p-tolualdehyde) [Sphingomonas sp.]; o-chlorobenzaldehyde + NAD+ + H2O -> o-chlorobenzoic acid + NADH + H+ (3.4% activity compared to p-tolualdehyde) [Sphingomonas sp.]; o-fluorobenzaldehyde + NAD+ + H2O -> o-fluorobenzoic acid + NADH + H+ (81.6% activity compared to p-tolualdehyde) [Sphingomonas sp., Sphingomonas sp. 14DN-61]; o-hydroxybenzaldehyde + NAD+ + H2O -> o-hydroxybenzoic acid + NADH + H+ (65.2% activity compared to p-tolualdehyde) [Sphingomonas sp.]; o-methoxybenzaldehyde + NAD+ + H2O -> o-methoxybenzoic acid + NADH + H+ (2.6% activity compared to p-tolualdehyde) [Sphingomonas sp.]; o-nitrobenzaldehyde + NAD+ + H2O -> o-nitrobenzoic acid + NADH (17.8% activity compared to p-tolualdehyde) [Sphingomonas sp.]; o-tolualdehyde + NAD+ + H2O -> o-methylbenzoic acid + NADH (3.7% activity compared to p-tolualdehyde) [Sphingomonas sp.]; p-chlorobenzaldehyde + NAD+ + H2O -> p-chlorobenzoic acid + NADH + H+ (79.6% activity compared to p-tolualdehyde) [Sphingomonas sp.]; p-fluorobenzaldehyde + NAD+ + H2O -> p-fluorobenzoic acid + NADH + H+ (65.5%activity compared to p-tolualdehyde) [Sphingomonas sp., Sphingomonas sp. 14DN-61]; p-hydroxybenzaldehyde + NAD+ + H2O -> p-hydroxybenzoic acid + NADH + H+ (4.2% activity compared to p-tolualdehyde) [Sphingomonas sp.]; p-methoxybenzaldehyde + NAD+ + H2O -> p-methoxybenzoic acid + NADH + H+ (6.2% activity compared to p-tolualdehyde) [Sphingomonas sp.]; p-nitrobenzaldehyde + NAD+ + H2O -> p-nitrobenzoic acid + NADH (69% activity compared to p-tolualdehyde) [Sphingomonas sp.]; p-tolualdehyde + NAD+ + H2O -> p-methylbenzoic acid + NADH (highest activity) [Sphingomonas sp.]; protocatechaldehyde + NAD+ + H2O -> protocatechuic acid + NADH (4.5% activity compared to p-tolualdehyde) [Sphingomonas sp.]; syringaldehyde + NAD+ + H2O -> syringic acid + NADH (65.1% activity compared to p-tolualdehyde) [Sphingomonas sp.]; vanillin + NAD+ + H2O -> vanillic acid + NADH + H+ (62.3% activity compared to p-tolualdehyde) [Sphingomonas sp.]
Cofactors: NAD+ [Sphingomonas sp.]
Specific activity: 0.0636 µmol/min/mg (substrate: o-methoxybenzaldehyde) [Sphingomonas sp.]; 0.0825 µmol/min/mg (substrate: o-chlorobenzaldehyde) [Sphingomonas sp.]; 0.09 µmol/min/mg (substrate: o-tolualdehyde) [Sphingomonas sp.]; 0.1029 µmol/min/mg (substrate: p-hydroxybenzaldehyde) [Sphingomonas sp.]; 0.11 µmol/min/mg (substrate: protocatechaldehyde) [Sphingomonas sp.]; 0.1516 µmol/min/mg (substrate: p-methoxybenzaldehyde) [Sphingomonas sp.]; 0.3812 µmol/min/mg (substrate: cinnamaldehyde) [Sphingomonas sp.]; 0.4366 µmol/min/mg (substrate: o-nitrobenzaldehyde) [Sphingomonas sp.]; 0.5811 µmol/min/mg (substrate: m-hydroxybenzaldehyde) [Sphingomonas sp.]; 1.1 µmol/min/mg (substrate: m-chlorobenzaldehyde) [Sphingomonas sp.]; 1.15 µmol/min/mg (substrate: m-nitrobenzaldehyde) [Sphingomonas sp.]; 1.154 µmol/min/mg (substrate: 1-naphthaldehyde) [Sphingomonas sp.]; 1.2 µmol/min/mg (substrate: 2-naphthaldehyde) [Sphingomonas sp.]; 1.292 µmol/min/mg (substrate: m-fluorobenzaldehyde) [Sphingomonas sp.]; 1.53 µmol/min/mg (substrate: vanillin) [Sphingomonas sp.]; 1.599 µmol/min/mg (substrate: syringaldehyde) [Sphingomonas sp.]; 1.601 µmol/min/mg (substrate: o-hydroxybenzaldehyde) [Sphingomonas sp.]; 1.61 µmol/min/mg (substrate: p-fluorobenzaldehyde) [Sphingomonas sp.]; 1.696 µmol/min/mg (substrate: p-nitrobenzaldehyde) [Sphingomonas sp.]; 1.739 µmol/min/mg (substrate: m-tolualdehyde) [Sphingomonas sp.]; 1.815 µmol/min/mg (substrate: beznaldehyde) [Sphingomonas sp.]; 1.957 µmol/min/mg (substrate: p-chlorobenzaldehyde) [Sphingomonas sp.]; 2.006 µmol/min/mg (substrate: o-fluorobenzaldehyde) [Sphingomonas sp.]; 2.175 µmol/min/mg (substrate: m-methoxybenzaldehyde) [Sphingomonas sp.]; 2.457 µmol/min/mg (substrate: p-tolualdehyde) [Sphingomonas sp.]
Source tissue: cell culture [Sphingomonas sp.]
Cloning: expression in Escherichia coli JM109 [Sphingomonas sp.]
Purification: Ni-affinity chromatography [Sphingomonas sp.]
Names used: aldehyde dehydrogenase [Sphingomonas sp.]; PhnN [Sphingomonas sp.]

Jaureguibeitia, A.; Saa, L.; Llama, M.J.; Serra, J.L. Purification, characterization and cloning of aldehyde dehydrogenase from Rhodococcus erythropolis UPV-1 (2007), Appl. Microbiol. Biotechnol., 73, 1073-1086.
Organisms: Rhodococcus erythropolis, Rhodococcus erythropolis UPV-1
Protein: Q4F895 [Rhodococcus erythropolis, Rhodococcus erythropolis UPV-1]
Substrates and products: butanal + NAD+ + H2O -> butyrate + NADH + H+ [Rhodococcus erythropolis, Rhodococcus erythropolis UPV-1]; formaldehyde + NAD+ + H2O -> formate + NADH [Rhodococcus erythropolis, Rhodococcus erythropolis UPV-1]; hexanal + NAD+ + H2O -> hexanoate + NADH + H+ [Rhodococcus erythropolis, Rhodococcus erythropolis UPV-1]; octanal + NAD+ + H2O -> octanoate + NADH [Rhodococcus erythropolis, Rhodococcus erythropolis UPV-1]; propanal + NAD+ + H2O -> propanoate + NADH + H+ [Rhodococcus erythropolis, Rhodococcus erythropolis UPV-1]
Cofactors: NAD+ (totally inactive with NADP+) [Rhodococcus erythropolis]
Metals and ions: Mg2+ (23% activation at 1 mM) [Rhodococcus erythropolis]; NH4+ (13% activation at 1 mM) [Rhodococcus erythropolis]
Inhibitors (-): 1-propanol (7% inhibition at 1 mM) [Rhodococcus erythropolis]; EDTA (10-20% inhibition at 1 mM) [Rhodococcus erythropolis]; iodacetamide (10-20% inhibition at 1 mM) [Rhodococcus erythropolis]; KCN (10-20% inhibition at 1 mM) [Rhodococcus erythropolis]; methanol (17% inhibition at 1 mM) [Rhodococcus erythropolis]; Ni2+ (52% inhibition at 1 mM) [Rhodococcus erythropolis]; p-hydroxymercuribenzoate (complete inhibition at 0.1 mM) [Rhodococcus erythropolis]; Zn2+ (73% inhibition at 1 mM) [Rhodococcus erythropolis]
KM: 0.000085 mM for octanal (1 mM NAD+, 0,05 mM substrate, 250 mM sodium bicarbonate-NaOH buffer pH 10.0, 37°C) [Rhodococcus erythropolis]; 0.0018 mM for hexanal (1 mM NAD+, 0,05 mM substrate, 250 mM sodium bicarbonate-NaOH buffer pH 10.0, 37°C) [Rhodococcus erythropolis]; 0.0038 mM for Butanal (1 mM NAD+, 0,05 mM substrate, 250 mM sodium bicarbonate-NaOH buffer pH 10.0, 37°C) [Rhodococcus erythropolis]; 0.0091 mM for propanal (1 mM NAD+, 0,05 mM substrate, 250 mM sodium bicarbonate-NaOH buffer pH 10.0, 37°C) [Rhodococcus erythropolis]; 0.09 mM for NAD+ (0,05 mM propanal, 250 mM sodium bicarbonate-NaOH buffer pH 10.0, 37°C) [Rhodococcus erythropolis]; 0.333 mM for formaldehyde (1 mM NAD+, 0,05 mM substrate, 250 mM sodium bicarbonate-NaOH buffer pH 10.0, 37°C) [Rhodococcus erythropolis]
Specific activity: 19.5 µmol/min/mg [Rhodococcus erythropolis]
Source tissue: cell culture [Rhodococcus erythropolis]
Subunits: trimer (3 * 54000, non-denaturing PAGE) [Rhodococcus erythropolis]
Molecular weight: 16200 Da (non-denaturing PAGE) [Rhodococcus erythropolis]; 54000 Da (3 * 54000, non-denaturing PAGE) [Rhodococcus erythropolis]; 54680 Da (MALDI-TOF MS) [Rhodococcus erythropolis]
pH optimum: 9.5 (with n-propanal as substrate) [Rhodococcus erythropolis]
Temperature optimum: 47.5 °C (with n-propanal as substrate) [Rhodococcus erythropolis]
pI: 5.3 (two-dimensional electrophoresis) [Rhodococcus erythropolis]
pH stability: 7-9 (60% activity after 16 h at 4°C) [Rhodococcus erythropolis]; 9.5 (10% activity when stored at a pH above 9.5) [Rhodococcus erythropolis]
Thermal stability: 30 °C (fully stable after 10 min) [Rhodococcus erythropolis]; 40 °C (75% activity after 10 min in presence or absence of substrates) [Rhodococcus erythropolis]; 40 °C (fully active after 10 min when incubated with NAD+) [Rhodococcus erythropolis]; 60 °C (completely inactive after 10 min) [Rhodococcus erythropolis]
Cloning: when expressed in Escherichia coli M15 most of the protein is localised in inclusion bodies, not used for the enzyme assays [Rhodococcus erythropolis]
Purification: two chromatography steps to homogeneity [Rhodococcus erythropolis]
Names used: aldehyde dehydrogenase [Rhodococcus erythropolis]; ALDH [Rhodococcus erythropolis]

Ho, K.K.; Allali-Hassani, A.; Hurley, T.D.; Weiner, H. Differential effects of Mg2+ ions on the individual kinetic steps of human cytosolic and mitochondrial aldehyde dehydrogenases (2005), Biochemistry, 44, 8022-8029.
Organisms: Homo sapiens
Protein: ALDH2 (P05091)
Substrates and products: acetaldehyde + NAD+ + H2O -> acetate + NADH + H+; benzaldehyde + NAD+ + H2O -> benzoate + NADH + H+; propanal + NAD+ + H2O -> propionate + NADH
Cofactors: NAD+
Metals and ions: Mg2+
Inhibitors (-): Mg2+ (85% inhibition at 0.5 mM)
KM: 0.0002 mM for propanal (50 mM sodium phosphate buffer, pH 7.4, 0.2 mM Mg2+,1 mM NAD+, 25°C); 0.0002 mM for propanal (50 mM sodium phosphate buffer, pH 7.4, 1 mM NAD+, 25°C); 0.0003 mM for NAD+ (50 mM sodium phosphate buffer, pH 7.4, 0.2 mM Mg2+,0.14 mM propanal, 25°C); 0.0012 mM for propanal (50 mM sodium phosphate buffer, pH 7.4, 0.2 mM Mg2+,1 mM NAD+, 25°C); 0.0052 mM for propanal (50 mM sodium phosphate buffer, pH 7.4, 1 mM NAD+, 25°C); 0.0062 mM for NAD+ (50 mM sodium phosphate buffer, pH 7.4, 0.14 mM propanal, 25°C); 0.041 mM for NAD+ (50 mM sodium phosphate buffer, pH 7.4, 0.014 mM propanal, 25°C); 0.12 mM for NAD+ (50 mM sodium phosphate buffer, pH 7.4, 0.2 mM Mg2+,0.014 mM propanal, 25°C)
kcat: for propanal (50 mM sodium phosphate buffer, pH 7.4, 0.2 mM Mg2+,1 mM NAD+, 25°C); 0.65 s-1 for propanal (50 mM sodium phosphate buffer, pH 7.4, 0.2 mM Mg2+,1 mM NAD+, 25°C); 1.33 s-1 for propanal (50 mM sodium phosphate buffer, pH 7.4, 1 mM NAD+, 25°C); 3.16 s-1 for propanal (50 mM sodium phosphate buffer, pH 7.4, 1 mM NAD+, 25°C); 6.16 s-1 for propanal (50 mM sodium phosphate buffer, pH 7.4, 0.2 mM Mg2+,1 mM NAD+, 25°C)
Source tissue: cell culture
Variants: E399Q (mutant is not inhibited by MgCl2)
Cloning: expression in Escherichia coli
Purification: two chromatography steps, homogeneous on SDS-PAGE
Names used: ALDH1; ALDH2; class 1 aldehyde dehydrogenase; class 2 aldehyde dehydrogenase

Ho, K.K.; Hurley, T.D.; Weiner, H. Selective alteration of the rate-limiting step in cytosolic aldehyde dehydrogenase through random mutagenesis (2006), Biochemistry, 45, 9445-9453.
Organisms: Homo sapiens
Protein: ALDH2 (P05091)
Substrates and products: acetaldehyde + NAD+ + H2O -> acetate + NADH + H+; chloroacetaldehyde + NAD+ + H2O -> chloroacetate + NADH + H+; propanal + NAD+ + H2O -> propionate + NADH
Cofactors: NAD+
Inhibitors (-): Mg2+ (70% inhibition at 0.2 mM; 85% inhibition at 0.5 mM)
KM: 0.0034 mM for propanal (50 mM sodium phosphate buffer, pH 7.4, 0.25 mM Mg2+,1 mM NAD+, 25°C); 0.0036 mM for NAD+ (50 mM sodium phosphate buffer, pH 7.4, 0.25 mM Mg2+,0.14 mM propanal, 25°C); 0.0058 mM for propanal (50 mM sodium phosphate buffer, pH 7.4, 1 mM NAD+, 25°C); 0.0145 mM for NAD+ (50 mM sodium phosphate buffer, pH 7.4, 0.14 mM propanal, 25°C)
kcat: 0.42 s-1 for propanal (50 mM sodium phosphate buffer, pH 7.4, 0.25 mM Mg2+,1 mM NAD+, 25°C); 1.48 s-1 for propanal (50 mM sodium phosphate buffer, pH 7.4, 1 mM NAD+, 25°C)
Source tissue: cell culture
Variants: S31T/V63A/T244S/E479D (generated by random mutagenesis and selected for insensivity to Mg2+ inhibition); S33C/T244S/C463S (generated by random mutagenesis and selected for insensivity to Mg2+ inhibition); T244S (the T244S mutation is not inhibited by Mg2+. The mutant shows a decreasing Km for NAD+ binding with increasing Mg2+ concentration. chloroacetaldehyde is a better substrate for the mutant enzyme than acetaldehyde in the presence of Mg2+ which is similar to the Mg2+-dependent ALDH2); T244S/D391E (generated by random mutagenesis and selected for insensivity to Mg2+ inhibition)
Cloning: expression in Escherichia coli
Purification: two chromatography steps, homogeneous on SDS-PAGE
Names used: ALDH1; class 1 aldehyde dehydrogenase